RHEA:63068: 2 malonyl-CoA + acetyl-CoA + 2 H(+) = triacetate lactone + 2 CO2 + 3 CoA

Left side:
- 2 x malonyl-CoA [malonyl-CoA(5−)]: CHEBI:57384; formula C24H33N7O19P3S, charge -5; SMILES CC(C)(COP(=O)([O-])OP(=O)([O-])OC[C@H]1O[C@@H](n2cnc3c(N)ncnc32)[C@H](O)[C@@H]1OP(=O)([O-])[O-])[C@@H](O)C(=O)NCCC(=O)NCCSC(=O)CC(=O)[O-]
- 2 x H(+) [hydron]: CHEBI:15378; formula H, charge 1; SMILES [H+]
- acetyl-CoA [acetyl-CoA(4−)]: CHEBI:57288; formula C23H34N7O17P3S, charge -4; SMILES CC(=O)SCCNC(=O)CCNC(=O)[C@H](O)C(C)(C)COP(=O)([O-])OP(=O)([O-])OC[C@H]1O[C@@H](n2cnc3c(N)ncnc32)[C@H](O)[C@@H]1OP(=O)([O-])[O-]
Right side:
- triacetate lactone: CHEBI:16458; formula C6H6O3, charge 0; SMILES Cc1cc(O)cc(=O)o1
- 2 x CO2 [carbon dioxide]: CHEBI:16526; formula CO2, charge 0; SMILES O=C=O
- 3 x CoA [coenzyme A(4−)]: CHEBI:57287; formula C21H32N7O16P3S, charge -4; SMILES CC(C)(COP(=O)([O-])OP(=O)([O-])OC[C@H]1O[C@@H](n2cnc3c(N)ncnc32)[C@H](O)[C@@H]1OP(=O)([O-])[O-])[C@@H](O)C(=O)NCCC(=O)NCCS
Reaction SMILES (left to right): CC(C)(COP(=O)([O-])OP(=O)([O-])OC[C@H]1O[C@@H](N2C=NC3=C2N=CN=C3N)[C@H](O)[C@@H]1OP(=O)([O-])[O-])[C@@H](O)C(=O)NCCC(=O)NCCSC(=O)CC(=O)[O-].CC(C)(COP(=O)([O-])OP(=O)([O-])OC[C@H]1O[C@@H](N2C=NC3=C2N=CN=C3N)[C@H](O)[C@@H]1OP(=O)([O-])[O-])[C@@H](O)C(=O)NCCC(=O)NCCSC(=O)CC(=O)[O-].CC(=O)SCCNC(=O)CCNC(=O)[C@H](O)C(C)(C)COP(=O)([O-])OP(=O)([O-])OC[C@H]1O[C@@H](N2C=NC3=C2N=CN=C3N)[C@H](O)[C@@H]1OP(=O)([O-])[O-].[H+].[H+]>>CC1=CC(O)=CC(=O)O1.O=C=O.O=C=O.CC(C)(COP(=O)([O-])OP(=O)([O-])OC[C@H]1O[C@@H](N2C=NC3=C2N=CN=C3N)[C@H](O)[C@@H]1OP(=O)([O-])[O-])[C@@H](O)C(=O)NCCC(=O)NCCS.CC(C)(COP(=O)([O-])OP(=O)([O-])OC[C@H]1O[C@@H](N2C=NC3=C2N=CN=C3N)[C@H](O)[C@@H]1OP(=O)([O-])[O-])[C@@H](O)C(=O)NCCC(=O)NCCS.CC(C)(COP(=O)([O-])OP(=O)([O-])OC[C@H]1O[C@@H](N2C=NC3=C2N=CN=C3N)[C@H](O)[C@@H]1OP(=O)([O-])[O-])[C@@H](O)C(=O)NCCC(=O)NCCS
Status: approved, chemically balanced.
Cross-references: MetaCyc RXN-7404; KEGG R06510
Comment: Published in Genome mining for fungal polyketide-diterpenoid hybrids: discovery of key terpene cyclases and multifunctional P450s for structural diversification Org. Chem. Front., 2019, 6, 571 DOI=10.1039/c8qo01124a

Enzymes curated in Swiss-Prot (3 proteins, 3 organisms):
- Aspergillus fumigatus (strain ATCC MYA-4609 / CBS 101355 / FGSC A1100 / Af293) (Neosartorya fumigata): spyA, Non-reducing polyketide synthase spyA (Q4WBH9; physiological direction left-to-right; experimental; PMID:37860661)
- Gerbera hybrida (Daisy): 2PS, 2-pyrone synthase (P48391; physiological direction left-to-right; experimental)
- Rhododendron dauricum (Azalea daurica): ORS, Orcinol synthase (A0A2Z5QKZ7; physiological direction left-to-right; experimental; PMID:27729920)

Literature: PMID:37860661, PMID:27729920
